Target: CUL9
Organism: Homo sapiens
Identifier: Q8IWT3
Protein name: Cullin-9

Regulation collected from pathway and interaction resources:
BIRC6+RPS27A complex activates CUL9 [SIGNOR; PMID 34199813]
BIRC6+UBA52 complex activates CUL9 [SIGNOR; PMID 34199813]
BIRC6+UBB complex activates CUL9 [SIGNOR; PMID 34199813]
BIRC6+UBC complex activates CUL9 [SIGNOR; PMID 34199813]
NAE1+UBA3 complex activates CUL9 [SIGNOR; PMID 25504797]
RPS27A+UBE2A complex activates CUL9 [SIGNOR; PMID 34199813]
RPS27A+UBE2B complex activates CUL9 [SIGNOR; PMID 34199813]
RPS27A+UBE2C complex activates CUL9 [SIGNOR; PMID 34199813]
RPS27A+UBE2D1 complex activates CUL9 [SIGNOR; PMID 34199813]
RPS27A+UBE2D2 complex activates CUL9 [SIGNOR; PMID 34199813]
RPS27A+UBE2D3 complex activates CUL9 [SIGNOR; PMID 34199813]
RPS27A+UBE2D4 complex activates CUL9 [SIGNOR; PMID 34199813]
RPS27A+UBE2E1 complex activates CUL9 [SIGNOR; PMID 34199813]
RPS27A+UBE2E2 complex activates CUL9 [SIGNOR; PMID 34199813]
RPS27A+UBE2E3 complex activates CUL9 [SIGNOR; PMID 34199813]
RPS27A+UBE2G1 complex activates CUL9 [SIGNOR; PMID 34199813]
RPS27A+UBE2G2 complex activates CUL9 [SIGNOR; PMID 34199813]
RPS27A+UBE2H complex activates CUL9 [SIGNOR; PMID 34199813]
RPS27A+UBE2I complex activates CUL9 [SIGNOR; PMID 34199813]
RPS27A+UBE2J1 complex activates CUL9 [SIGNOR; PMID 34199813]
RPS27A+UBE2J2 complex activates CUL9 [SIGNOR; PMID 34199813]
RPS27A+UBE2K complex activates CUL9 [SIGNOR; PMID 34199813]
RPS27A+UBE2L3 complex activates CUL9 [SIGNOR; PMID 34199813]
RPS27A+UBE2L5 complex activates CUL9 [SIGNOR; PMID 34199813]
RPS27A+UBE2L6 complex activates CUL9 [SIGNOR; PMID 34199813]
RPS27A+UBE2M complex activates CUL9 [SIGNOR; PMID 34199813]
RPS27A+UBE2N complex activates CUL9 [SIGNOR; PMID 34199813]
RPS27A+UBE2NL complex activates CUL9 [SIGNOR; PMID 34199813]
RPS27A+UBE2Q1 complex activates CUL9 [SIGNOR; PMID 34199813]
RPS27A+UBE2Q2 complex activates CUL9 [SIGNOR; PMID 34199813]
RPS27A+UBE2R2 complex activates CUL9 [SIGNOR; PMID 34199813]
RPS27A+UBE2S complex activates CUL9 [SIGNOR; PMID 34199813]
RPS27A+UBE2T complex activates CUL9 [SIGNOR; PMID 34199813]
RPS27A+UBE2U complex activates CUL9 [SIGNOR; PMID 34199813]
RPS27A+UBE2V1 complex activates CUL9 [SIGNOR; PMID 34199813]
RPS27A+UBE2V2 complex activates CUL9 [SIGNOR; PMID 34199813]
RPS27A+UBE2W complex activates CUL9 [SIGNOR; PMID 34199813]
RPS27A+UBE2Z complex activates CUL9 [SIGNOR; PMID 34199813]
UBA52+UBE2A complex activates CUL9 [SIGNOR; PMID 34199813]
UBA52+UBE2B complex activates CUL9 [SIGNOR; PMID 34199813]
UBA52+UBE2C complex activates CUL9 [SIGNOR; PMID 34199813]
UBA52+UBE2D1 complex activates CUL9 [SIGNOR; PMID 34199813]
UBA52+UBE2D2 complex activates CUL9 [SIGNOR; PMID 34199813]
UBA52+UBE2D3 complex activates CUL9 [SIGNOR; PMID 34199813]
UBA52+UBE2D4 complex activates CUL9 [SIGNOR; PMID 34199813]
UBA52+UBE2E1 complex activates CUL9 [SIGNOR; PMID 34199813]
UBA52+UBE2E2 complex activates CUL9 [SIGNOR; PMID 34199813]
UBA52+UBE2E3 complex activates CUL9 [SIGNOR; PMID 34199813]
UBA52+UBE2G1 complex activates CUL9 [SIGNOR; PMID 34199813]
UBA52+UBE2G2 complex activates CUL9 [SIGNOR; PMID 34199813]
UBA52+UBE2H complex activates CUL9 [SIGNOR; PMID 34199813]
UBA52+UBE2I complex activates CUL9 [SIGNOR; PMID 34199813]
UBA52+UBE2J1 complex activates CUL9 [SIGNOR; PMID 34199813]
UBA52+UBE2J2 complex activates CUL9 [SIGNOR; PMID 34199813]
UBA52+UBE2K complex activates CUL9 [SIGNOR; PMID 34199813]
UBA52+UBE2L3 complex activates CUL9 [SIGNOR; PMID 34199813]
UBA52+UBE2L5 complex activates CUL9 [SIGNOR; PMID 34199813]
UBA52+UBE2L6 complex activates CUL9 [SIGNOR; PMID 34199813]
UBA52+UBE2M complex activates CUL9 [SIGNOR; PMID 34199813]
UBA52+UBE2N complex activates CUL9 [SIGNOR; PMID 34199813]
UBA52+UBE2NL complex activates CUL9 [SIGNOR; PMID 34199813]
UBA52+UBE2Q1 complex activates CUL9 [SIGNOR; PMID 34199813]
UBA52+UBE2Q2 complex activates CUL9 [SIGNOR; PMID 34199813]
UBA52+UBE2R2 complex activates CUL9 [SIGNOR; PMID 34199813]
UBA52+UBE2S complex activates CUL9 [SIGNOR; PMID 34199813]
UBA52+UBE2T complex activates CUL9 [SIGNOR; PMID 34199813]
UBA52+UBE2U complex activates CUL9 [SIGNOR; PMID 34199813]
UBA52+UBE2V1 complex activates CUL9 [SIGNOR; PMID 34199813]
UBA52+UBE2V2 complex activates CUL9 [SIGNOR; PMID 34199813]
UBA52+UBE2W complex activates CUL9 [SIGNOR; PMID 34199813]
UBA52+UBE2Z complex activates CUL9 [SIGNOR; PMID 34199813]
UBB+UBE2A complex activates CUL9 [SIGNOR; PMID 34199813]
UBB+UBE2B complex activates CUL9 [SIGNOR; PMID 34199813]
UBB+UBE2C complex activates CUL9 [SIGNOR; PMID 34199813]
UBB+UBE2D1 complex activates CUL9 [SIGNOR; PMID 34199813]
UBB+UBE2D2 complex activates CUL9 [SIGNOR; PMID 34199813]
UBB+UBE2D3 complex activates CUL9 [SIGNOR; PMID 34199813]
UBB+UBE2D4 complex activates CUL9 [SIGNOR; PMID 34199813]
UBB+UBE2E1 complex activates CUL9 [SIGNOR; PMID 34199813]
UBB+UBE2E2 complex activates CUL9 [SIGNOR; PMID 34199813]
UBB+UBE2E3 complex activates CUL9 [SIGNOR; PMID 34199813]
UBB+UBE2G1 complex activates CUL9 [SIGNOR; PMID 34199813]
UBB+UBE2G2 complex activates CUL9 [SIGNOR; PMID 34199813]
UBB+UBE2H complex activates CUL9 [SIGNOR; PMID 34199813]
UBB+UBE2I complex activates CUL9 [SIGNOR; PMID 34199813]
UBB+UBE2J1 complex activates CUL9 [SIGNOR; PMID 34199813]
UBB+UBE2J2 complex activates CUL9 [SIGNOR; PMID 34199813]
UBB+UBE2K complex activates CUL9 [SIGNOR; PMID 34199813]
UBB+UBE2L3 complex activates CUL9 [SIGNOR; PMID 34199813]
UBB+UBE2L5 complex activates CUL9 [SIGNOR; PMID 34199813]
UBB+UBE2L6 complex activates CUL9 [SIGNOR; PMID 34199813]
UBB+UBE2M complex activates CUL9 [SIGNOR; PMID 34199813]
UBB+UBE2N complex activates CUL9 [SIGNOR; PMID 34199813]
UBB+UBE2NL complex activates CUL9 [SIGNOR; PMID 34199813]
UBB+UBE2Q1 complex activates CUL9 [SIGNOR; PMID 34199813]
UBB+UBE2Q2 complex activates CUL9 [SIGNOR; PMID 34199813]
UBB+UBE2R2 complex activates CUL9 [SIGNOR; PMID 34199813]
UBB+UBE2S complex activates CUL9 [SIGNOR; PMID 34199813]
UBB+UBE2T complex activates CUL9 [SIGNOR; PMID 34199813]
UBB+UBE2U complex activates CUL9 [SIGNOR; PMID 34199813]
UBB+UBE2V1 complex activates CUL9 [SIGNOR; PMID 34199813]
UBB+UBE2V2 complex activates CUL9 [SIGNOR; PMID 34199813]
UBB+UBE2W complex activates CUL9 [SIGNOR; PMID 34199813]
UBB+UBE2Z complex activates CUL9 [SIGNOR; PMID 34199813]
UBC+UBE2A complex activates CUL9 [SIGNOR; PMID 34199813]
UBC+UBE2B complex activates CUL9 [SIGNOR; PMID 34199813]
UBC+UBE2C complex activates CUL9 [SIGNOR; PMID 34199813]
UBC+UBE2D1 complex activates CUL9 [SIGNOR; PMID 34199813]
UBC+UBE2D2 complex activates CUL9 [SIGNOR; PMID 34199813]
UBC+UBE2D3 complex activates CUL9 [SIGNOR; PMID 34199813]
UBC+UBE2D4 complex activates CUL9 [SIGNOR; PMID 34199813]
UBC+UBE2E1 complex activates CUL9 [SIGNOR; PMID 34199813]
UBC+UBE2E2 complex activates CUL9 [SIGNOR; PMID 34199813]
UBC+UBE2E3 complex activates CUL9 [SIGNOR; PMID 34199813]
UBC+UBE2G1 complex activates CUL9 [SIGNOR; PMID 34199813]
UBC+UBE2G2 complex activates CUL9 [SIGNOR; PMID 34199813]
UBC+UBE2H complex activates CUL9 [SIGNOR; PMID 34199813]
UBC+UBE2I complex activates CUL9 [SIGNOR; PMID 34199813]
UBC+UBE2J1 complex activates CUL9 [SIGNOR; PMID 34199813]
UBC+UBE2J2 complex activates CUL9 [SIGNOR; PMID 34199813]
UBC+UBE2K complex activates CUL9 [SIGNOR; PMID 34199813]
UBC+UBE2L3 complex activates CUL9 [SIGNOR; PMID 34199813]
UBC+UBE2L5 complex activates CUL9 [SIGNOR; PMID 34199813]
UBC+UBE2L6 complex activates CUL9 [SIGNOR; PMID 34199813]
UBC+UBE2M complex activates CUL9 [SIGNOR; PMID 34199813]
UBC+UBE2N complex activates CUL9 [SIGNOR; PMID 34199813]
UBC+UBE2NL complex activates CUL9 [SIGNOR; PMID 34199813]
UBC+UBE2Q1 complex activates CUL9 [SIGNOR; PMID 34199813]
UBC+UBE2Q2 complex activates CUL9 [SIGNOR; PMID 34199813]
UBC+UBE2R2 complex activates CUL9 [SIGNOR; PMID 34199813]
UBC+UBE2S complex activates CUL9 [SIGNOR; PMID 34199813]
UBC+UBE2T complex activates CUL9 [SIGNOR; PMID 34199813]
UBC+UBE2U complex activates CUL9 [SIGNOR; PMID 34199813]
UBC+UBE2V1 complex activates CUL9 [SIGNOR; PMID 34199813]
UBC+UBE2V2 complex activates CUL9 [SIGNOR; PMID 34199813]
UBC+UBE2W complex activates CUL9 [SIGNOR; PMID 34199813]
UBC+UBE2Z complex activates CUL9 [SIGNOR; PMID 34199813]
Signalling regulators without a cited paper, each activates CUL9: CDC14B, FZR1 [Wang]
Binding partners, no direction known: PLXNB3 [HPRD, SPIKE; PMID 12421765]; SRC [DOMINO, SPIKE; PMID 17474147]; TP53 [HINT, HPRD, IntAct, Lit-BM-17; PMID 12526791, 15558054, 18230339, 22653443, 33961781, 34591612, 34591642, 16875676, 17229476, 17332328, 17380154, 21487039, 23443559, 25609649, 26186194]; UBE2L3 [HINT, HPRD, Lit-BM-17; PMID 10521492, 12526791, 29643511]

Intercellular roles and location: intracellular, transmembrane